hsa-miR-524-5p
Homo sapiens, miRTarBase

Content: experimentally tested microRNA to target interactions; genes are those of the organism named

Repressed targets with strong evidence (9):
- KIF2A (kinesin family member 2A): Luciferase reporter assay, qRT-PCR, Western blotting (site UUUUCUUAGCAUUUUCUUUGUAA); PMID 32833501
- HES1 (hes family bHLH transcription factor 1): Luciferase reporter assay, qRT-PCR, Western blot (site ATTGGATTGCGCCTTTGTAT, ATTGGATTGCGCGGATCCGT); PMID 22871495
- SOX9 (SRY-box transcription factor 9): Luciferase reporter assay, qRT-PCR, Western blot; PMID 27880941
- CDK2 (cyclin dependent kinase 2): Luciferase reporter assay; PMID 24194606
- WEE1 (WEE1 G2 checkpoint kinase): Luciferase reporter assay; PMID 24194606
- TTK (TTK protein kinase): Luciferase reporter assay; PMID 24194606
- MMP9 (matrix metallopeptidase 9): qRT-PCR, Western blot; PMID 26998102
- JAG1 (jagged canonical Notch ligand 1): Luciferase reporter assay, qRT-PCR, Western blot (site GCACACCAATCTTACTTTGTA); PMID 22871495
- MMP2 (matrix metallopeptidase 2): qRT-PCR, Western blot; PMID 26998102

Weak evidence from HITS-CLIP, PMID 19536157 (9):
ALDH5A1, COBLL1, FGD6, HHLA2, KLHL24, PDIA3, TADA3, TBCCD1, ZNF749

Weak evidence from HITS-CLIP, PMID 21572407 (2):
KLHL15 TARDBP

Weak evidence from HITS-CLIP, PMID 23313552 (11):
- COPB2 (coat protein complex I subunit beta 2)
- SFT2D3 (SFT2 domain containing 3)
- PODXL (podocalyxin like)
- TOP2A (DNA topoisomerase II alpha)
- ZMIZ1 (zinc finger MIZ-type containing 1)
- HS2ST1 (heparan sulfate 2-O-sulfotransferase 1)
- GNS (glucosamine (N-acetyl)-6-sulfatase)
- ITGA3 (integrin subunit alpha 3)
- LMNB1 (lamin B1)
- HYCC2 (hyccin PI4KA lipid kinase complex subunit 2)
- ABCC1 (ATP binding cassette subfamily C member 1 (ABCC1 blood group))

Weak evidence from HITS-CLIP, PMID 23706177 (1):
- AGO2 (argonaute RISC catalytic component 2)

Weak evidence from HITS-CLIP, PMID 23824327 (23):
MIX23 PAPOLG EDN1 PROK2 PTEN IER5 KLF13 GJD3 PARL SKIL CRISPLD2 IKZF2 RBMS2 RAB14 CLMP PSPC1 MAGEF1 RPP40 CACNG2 MMAB TMEM178B RNF2 ZNF415

Weak evidence from HITS-CLIP, PMID 27418678 (4):
- EPM2AIP1 (EPM2A interacting protein 1)
- GABRB3 (gamma-aminobutyric acid type A receptor subunit beta3)
- LANCL3 (LanC like family member 3)
- MYO10 (myosin X)

Weak evidence from PAR-CLIP, HITS-CLIP, PMID 21572407 (2):
- EPHA1 (EPH receptor A1)
- KPNA3 (karyopherin subunit alpha 3)

Weak evidence from PAR-CLIP, PMID 20371350 (11):
ARL5B, ARL8A, CBX3, CD164, CEP19, CLIP4, HIPK1, HNRNPF, PA2G4, RBM23, ST3GAL5

Weak evidence from PAR-CLIP, PMID 21572407 (36):
- AASDHPPT (aminoadipate-semialdehyde dehydrogenase-phosphopantetheinyl transferase)
- AKAP1 (A-kinase anchoring protein 1)
- ARIH1 (ariadne RBR E3 ubiquitin protein ligase 1)
- BCLAF1 (BCL2 associated transcription factor 1)
- C11orf24 (chromosome 11 open reading frame 24)
- CACUL1 (CDK2 associated cullin domain 1)
- CASZ1 (castor zinc finger 1)
- CCNE1 (cyclin E1)
- DNAJB9 (DnaJ heat shock protein family (Hsp40) member B9)
- FAM8A1 (family with sequence similarity 8 member A1)
- FNBP1L (formin binding protein 1 like)
- KLHL28 (kelch like family member 28)
- LAMC1 (laminin subunit gamma 1)
- LMNB2 (lamin B2)
- MRPL35 (mitochondrial ribosomal protein L35)
- NR3C1 (nuclear receptor subfamily 3 group C member 1)
- NT5C3A (5'-nucleotidase, cytosolic IIIA)
- PDCD4 (programmed cell death 4)
- PDZRN4 (PDZ domain containing ring finger 4)
- RAD23B (RAD23 nucleotide excision repair protein B)
- REL (REL proto-oncogene, NF-kB subunit)
- RNPS1 (RNA binding protein with serine rich domain 1)
- ROBO1 (roundabout guidance receptor 1)
- SGO1 (shugoshin 1)
- STARD3NL (STARD3 N-terminal like)
- SYF2 (SYF2 pre-mRNA splicing factor)
- TRIB1 (tribbles pseudokinase 1)
- TSNAX (translin associated factor X)
- UBE2B (ubiquitin conjugating enzyme E2 B)
- YRDC (yrdC N6-threonylcarbamoyltransferase domain containing)
- ZFHX3 (zinc finger homeobox 3)
- ZNF107 (zinc finger protein 107)
- ZNF136 (zinc finger protein 136)
- ZNF507 (zinc finger protein 507)
- ZNF566 (zinc finger protein 566)
- ZNF772 (zinc finger protein 772)

Weak evidence from PAR-CLIP, PMID 22012620 (14):
- BPTF (bromodomain PHD finger transcription factor)
- EXO5 (exonuclease 5)
- FBLN2 (fibulin 2)
- LDLR (low density lipoprotein receptor)
- MED28 (mediator complex subunit 28)
- NXT2 (nuclear transport factor 2 like export factor 2)
- PAK1 (p21 (RAC1) activated kinase 1)
- PFKP (phosphofructokinase, platelet)
- PHAF1 (phagophore assembly factor 1)
- PRKAA1 (protein kinase AMP-activated catalytic subunit alpha 1)
- SOD2 (superoxide dismutase 2)
- ZBTB5 (zinc finger and BTB domain containing 5)
- ZFC3H1 (zinc finger C3H1-type containing)
- ZKSCAN8 (zinc finger with KRAB and SCAN domains 8)

Weak evidence from PAR-CLIP, PMID 22100165 (6):
- PTPN2 (protein tyrosine phosphatase non-receptor type 2)
- SMC3 (structural maintenance of chromosomes 3)
- ZMYM2 (zinc finger MYM-type containing 2)
- OTUD4 (OTU deubiquitinase 4)
- ZSCAN21 (zinc finger and SCAN domain containing 21)
- ADM (adrenomedullin)

Weak evidence from PAR-CLIP, PMID 23446348 (11):
CCNE2, GUCD1, KMT2D, MTA3, NPM1, RPS4X, RSBN1L, SFTPB, SUB1, SV2B, TNFRSF9

Weak evidence from PAR-CLIP, PMID 23592263 (17):
ARID5B, BUB3, COASY, COL12A1, FBXO21, MEF2D, MRPS21, NUFIP2, NYX, PPIL4, SF3A1, TACC2, TASOR2, TMC7, VANGL1, WDR45B, ZIC5

Weak evidence from PAR-CLIP, PMID 23708386 (2):
CEP162, INCENP

Weak evidence from PAR-CLIP, PMID 24398324 (6):
- CDC37L1 (cell division cycle 37 like 1, HSP90 cochaperone)
- HSPA1B (heat shock protein family A (Hsp70) member 1B)
- MID1IP1 (MID1 interacting protein 1)
- NCOA3 (nuclear receptor coactivator 3)
- SMARCAD1 (SNF2 related chromatin remodeling ATPase with DExD box 1)
- UBN2 (ubinuclein 2)

Weak evidence from PAR-CLIP, PMID 26701625 (6):
- CNOT12 (CCR4-NOT transcription complex subunit 12)
- HDGF (heparin binding growth factor)
- NAA50 (N-alpha-acetyltransferase 50, NatE catalytic subunit)
- PTPN6 (protein tyrosine phosphatase non-receptor type 6)
- RNASEL (ribonuclease L)
- SGMS1 (sphingomyelin synthase 1)

Weak evidence from PAR-CLIP, PMID 27292025 (3):
PSD, ZNF217, ZCCHC14
